RHEA:76807: (S)-isoleucinol + NAD(+) + H2O = (3S)-1-hydroxy-3-methylpentan-2-one + NH4(+) + NADH + H(+)

Left side:
- (S)-isoleucinol [(S)-isoleucinol(1+)]: CHEBI:195448; formula C6H16NO, charge 1; SMILES CC[C@H](C)[C@H]([NH3+])CO
- NAD(+) [NAD(1−)]: CHEBI:57540; formula C21H26N7O14P2, charge -1; SMILES NC(=O)c1ccc[n+]([C@@H]2O[C@H](COP(=O)([O-])OP(=O)([O-])OC[C@H]3O[C@@H](n4cnc5c(N)ncnc54)[C@H](O)[C@@H]3O)[C@@H](O)[C@H]2O)c1
- H2O [water]: CHEBI:15377; formula H2O, charge 0; SMILES O
Right side:
- (3S)-1-hydroxy-3-methylpentan-2-one: CHEBI:195449; formula C6H12O2, charge 0; SMILES CC[C@H](C)C(=O)CO
- NH4(+) [ammonium]: CHEBI:28938; formula H4N, charge 1; SMILES [NH4+]
- NADH [NADH(2−)]: CHEBI:57945; formula C21H27N7O14P2, charge -2; SMILES NC(=O)C1=CN([C@@H]2O[C@H](COP(=O)([O-])OP(=O)([O-])OC[C@H]3O[C@@H](n4cnc5c(N)ncnc54)[C@H](O)[C@@H]3O)[C@@H](O)[C@H]2O)C=CC1
- H(+) [hydron]: CHEBI:15378; formula H, charge 1; SMILES [H+]
Reaction SMILES (left to right): CC[C@H](C)[C@H]([NH3+])CO.NC(=O)C1=CC=C[N+]([C@@H]2O[C@H](COP(=O)([O-])OP(=O)([O-])OC[C@H]3O[C@@H](N4C=NC5=C4N=CN=C5N)[C@H](O)[C@@H]3O)[C@@H](O)[C@H]2O)=C1.[H]O[H]>>CC[C@H](C)C(=O)CO.[H][N+]([H])([H])[H].NC(=O)C1=CN([C@@H]2O[C@H](COP(=O)([O-])OP(=O)([O-])OC[C@H]3O[C@@H](N4C=NC5=C4N=CN=C5N)[C@H](O)[C@@H]3O)[C@@H](O)[C@H]2O)C=CC1.[H+]
Status: approved, chemically balanced.
Comment: Published in: Itoh, N., Yachi, C. and Kudome, T. Determining a novel NAD+-dependent amine dehydrogenase with a broad substrate range from Streptomyces virginiae IFO 12827: purification and characterization. Journal of Molecular Catalysis B: Enzymatic 10 (2000) 281–290. DOI:10.1016/S1381-1177(00)00111-9

Enzymes curated in Swiss-Prot (1 proteins, 1 organisms):
- Streptomyces virginiae (Streptomyces cinnamonensis): ADK75_29445, Amine dehydrogenase (A0A0L8M630; experimental)
